MNXR145858: (R)-limonene,[reduced NADPH---hemoprotein reductase]:oxygen oxidoreductase (6-hydroxylating)

Reaction: (1R,5S)-carveol (MNXM1371223) + [Oxidized NADPH---hemoprotein reductase] (MNXM729103) + H2O (WATER) = (4R)-limonene (MNXM1372147) + [Reduced NADPH---hemoprotein reductase] (MNXM728239) + O2 (MNXM735438)
Not balanced or not checked.
Compounds:
- (1R,5S)-carveol (MNXM1371223; chebi:15388), C10H16O, charge 0, SMILES C=C(C)[C@H]1CC=C(C)[C@H](O)C1
- [Oxidized NADPH---hemoprotein reductase] (MNXM729103; keggC:C03161)
- H2O (WATER; mnx:WATER), H2O, charge 0, SMILES [H]O[H]
- (4R)-limonene (MNXM1372147; chebi:15382), C10H16, charge 0, SMILES C=C(C)[C@H]1CC=C(C)CC1
- [Reduced NADPH---hemoprotein reductase] (MNXM728239; keggC:C03024)
- O2 (MNXM735438; chebi:15379), O2, charge 0, SMILES O=O
EC numbers: 1.14.14.53 ((R)-limonene 6-monooxygenase)

The same reaction in each source database:
- KEGG R06119 ((R)-limonene,[reduced NADPH---hemoprotein reductase]:oxygen oxidoreductase (6-hydroxylating)): (R)-Limonene + [Reduced NADPH---hemoprotein reductase] + Oxygen <=> (+)-trans-Carveol + [Oxidized NADPH---hemoprotein reductase] + H2O
